Organism: Homo sapiens
Source: CORUM
Cell line: HeLa cells
Purification: western blot; fluorescence microscopy; Identification by mass spectrometry
Reference: PMID 26496610

Subunits (2):
- TUBB6 (tubulin beta 6 class V): Tubulin beta-6 chain
- PPP6R1 (protein phosphatase 6 regulatory subunit 1): Serine/threonine-protein phosphatase 6 regulatory subunit 1

Complex: PPP6R1-TUBB6 complex
Beta-tubulin isotype TUBB6 controls both microtubule and actin dynamics in osteoclasts and is therefore key for cytoskeleton organization in osteoclasts and bone resorption (PMID: 34869381). TUBB6 was found to interact with the serine/threonine-protein phosphatase regulatory subunit PPP6R1 (PMID: 26496610).
Functions: cytoskeleton organization; protein phosphatase binding; beta-tubulin binding
